Transcription factor: FOXO3 (forkhead box O3)
Species: Homo sapiens
Database: OmniPath curated transcription factor targets

Targets, with the resources that list them (43):
- AR (androgen receptor): CollecTRI, DoRothEA, DoRothEA-A, ExTRI, FANTOM4, HTRI, HTRIdb, TRRUST; PMID 16061480, 17522055, 18687691
- BBC3 (BCL2 binding component 3): CollecTRI, DoRothEA, ExTRI, TFactS, TRRUST; PMID 16801400, 20978166, 21654193, 24567336
- BCL2L11 (BCL2 like 11): ARACNe-GTEx, CollecTRI, DoRothEA, DoRothEA-A, ExTRI, GEREDB, IntAct, KEGG, NTNU.Curated, PAZAR, SIGNOR, TFactS, TRRUST; PMID 12913110, 14527951, 14981546, 15674333, 15688014, 16373335, 17618288, 17626006 and 8 more
- BCL6 (BCL6 transcription repressor): ARACNe-GTEx, CollecTRI, DoRothEA, DoRothEA-A, ExTRI, HTRI, HTRIdb, KEGG, TFe, TRRUST; PMID 15509806, 18226221
- BIRC5 (baculoviral IAP repeat containing 5): CollecTRI, DoRothEA, ExTRI, GEREDB, TRRUST; PMID 18426407, 19211844, 19470765, 22056878
- BTG1 (BTG anti-proliferation factor 1): ARACNe-GTEx, CollecTRI, DoRothEA, ExTRI, GEREDB, HTRI, HTRIdb, TFactS; PMID 14734530, 18226221
- CCND2 (cyclin D2): CollecTRI, DoRothEA, ExTRI, KEGG, NTNU.Curated, TFactS, TRRUST; PMID 12391153, 15509806
- CCNG2 (cyclin G2): ARACNe-GTEx, CollecTRI, DoRothEA, DoRothEA-A, ExTRI, HTRI, HTRIdb, IntAct, KEGG, NTNU.Curated, TFactS; PMID 1235163414966295, 14966295, 16493026, 18226221, 21532621
- CDK1 (cyclin dependent kinase 1): KEGG
- CDKN1B (cyclin dependent kinase inhibitor 1B): CollecTRI, ExTRI, GEREDB, IntAct, KEGG, SIGNOR; PMID 10783894, 11094066, 14981546, 15100294, 17522055, 18312651, 18393360, 18593906 and 9 more
- CDKN2B (cyclin dependent kinase inhibitor 2B): CollecTRI, DoRothEA, ExTRI, KEGG, TFactS, TFe, TRRUST; PMID 17873901, 19419955
- CRYAB (crystallin alpha B): KEGG
- DDIT3 (DNA damage inducible transcript 3): CollecTRI, DoRothEA, HTRI, HTRIdb; PMID 18226221
- ESR1 (estrogen receptor 1): CollecTRI, DoRothEA, DoRothEA-A, ExTRI, IntAct, NTNU.Curated, PAZAR, TFe; PMID 16807346, 16809346, 17575143, 24062311
- FASLG (Fas ligand): CollecTRI, DoRothEA, ExTRI, GEREDB, IntAct, KEGG, SIGNOR, TFe, TRRUST; PMID 10102273, 11756562, 14701673, 15895074, 19690465, 20051626, 20371612, 20671123
- FBXO32 (F-box protein 32): ARACNe-GTEx, CollecTRI, DoRothEA, DoRothEA-A, ExTRI, GEREDB, HTRI, HTRIdb, KEGG, SIGNOR; PMID 15109499, 15781459, 17053067, 18226221, 18644837, 21798082
- FOXM1 (forkhead box M1): CollecTRI, DoRothEA, ExTRI, GEREDB, TRRUST; PMID 19276163
- FOXO3 (forkhead box O3): CollecTRI, IntAct, SIGNOR; PMID 20072126, 22848740
- GALT (galactose-1-phosphate uridylyltransferase): CollecTRI, DoRothEA, ExTRI, GEREDB, KEGG, SIGNOR, TRRUST; PMID 17975019
- ID1 (inhibitor of DNA binding 1): CollecTRI, DoRothEA, DoRothEA-A, ExTRI, PAZAR, TFactS, TFe; PMID 16100571, 17132628
- IDH1 (isocitrate dehydrogenase (NADP(+)) 1): CollecTRI, SIGNOR; PMID 25648147
- IFI27 (interferon alpha inducible protein 27): CollecTRI, DoRothEA, HTRI, HTRIdb; PMID 17522055
- IGFALS (insulin like growth factor binding protein acid labile subunit): KEGG
- KLF6 (KLF transcription factor 6): CollecTRI, DoRothEA, HTRI, HTRIdb; PMID 18226221
- KLHL24 (kelch like family member 24): ARACNe-GTEx, CollecTRI, DoRothEA, HTRI, HTRIdb; PMID 18226221
- MYOCD (myocardin): CollecTRI, DoRothEA, ExTRI, GEREDB, NTNU.Curated, TRRUST; PMID 18772130, 23554919
- PCK1 (phosphoenolpyruvate carboxykinase 1): KEGG
- PIK3CA (phosphatidylinositol-4,5-bisphosphate 3-kinase catalytic subunit alpha): ARACNe-GTEx, CollecTRI, DoRothEA, ExTRI, TFactS, TFe, TRRUST; PMID 18644865, 19299143
- RBL2 (RB transcriptional corepressor like 2): CollecTRI, DoRothEA, DoRothEA-A, JASPAR, KEGG, SIGNOR, TFactS, TFe; PMID 11884591, 16493026
- SIRT1 (sirtuin 1): ARACNe-GTEx, CollecTRI, DoRothEA, ExTRI, NTNU.Curated, TRRUST; PMID 15604409, 20816089, 23262029, 23525956
- SIRT6 (sirtuin 6): CollecTRI, DoRothEA, ExTRI, TRRUST; PMID 20816089
- SLC12A9 (solute carrier family 12 member 9): KEGG
- SLC25A22 (solute carrier family 25 member 22): KEGG
- SLC37A4 (solute carrier family 37 member 4): KEGG
- SMC3 (structural maintenance of chromosomes 3): KEGG
- STK11 (serine/threonine kinase 11): CollecTRI, DoRothEA, DoRothEA-A, ExTRI, HOCOMOCO, JASPAR, NTNU.Curated, ORegAnno, SIGNOR; PMID 22412893, 22848740
- TNFSF10 (TNF superfamily member 10): CollecTRI, CytReg, DoRothEA, DoRothEA-A, ExTRI, IntAct, KEGG, NTNU.Curated, PAZAR, TFactS, TFe, TRRUST; PMID 12351634, 12750477, 23630076, 27451907
- TSC1 (TSC complex subunit 1): CollecTRI, SIGNOR; PMID 20371605
- TSC22D3 (TSC22 domain family member 3): ARACNe-GTEx, CollecTRI, DoRothEA, ExTRI, FANTOM4, NTNU.Curated, SIGNOR; PMID 15031210, 15705665
- TXNIP (thioredoxin interacting protein): ARACNe-GTEx, CollecTRI, DoRothEA, DoRothEA-A, ExTRI, GEREDB, HOCOMOCO, HTRI, HTRIdb, TRRUST; PMID 18226221, 19690465, 20656682
- VEGFA (vascular endothelial growth factor A): CollecTRI, DoRothEA, ExTRI, NTNU.Curated, TRRUST; PMID 21860419
- VEGFB (vascular endothelial growth factor B): CollecTRI, DoRothEA, TRRUST; PMID 21860419
- ZBTB1 (zinc finger and BTB domain containing 1): CollecTRI, DoRothEA, HTRI, HTRIdb; PMID 18226221
